MSH2/MSH6
Type: complex
Organism: Homo sapiens
Identifier: SIGNOR-C60
Members: MSH2, MSH6

Curated causal relations that act on it:
SYNE1 (Nesprin-1) up-regulates the activity of MSH2/MSH6 (complex) by binding.
  Evidence (PMID 24781983; Homo sapiens, HuH-7 cell): Nesprin-1 is involved in the DNA Damage Response network. The Nesprin-1 interaction with MSH2 and MSH6 (MutSα complex) is a constitutive cellular event required for proper DNA repair.

MSH2 (DNA mismatch repair protein Msh2) is a component of MSH2/MSH6 (complex).
  Evidence (PMID 15064730; Homo sapiens): The human msh2/6 complex is essential for mismatch recognition during the repair of replication errors.

MSH6 (DNA mismatch repair protein Msh6) is a component of MSH2/MSH6 (complex).
  Evidence (PMID 15064730; Homo sapiens): The human msh2/6 complex is essential for mismatch recognition during the repair of replication errors.